# Tegaserod maleate (USAN)
KEGG drug D02730
Also called: Zelnorm (TN)

Properties:
  Formula: C16H23N5O. C4H4O4
  Exact mass: 417.2012
  Mol weight: 417.46

Efficacy:
  Prokinetic, Serotonin receptor agonist

Targets:
  HTR4

Pathways of the targets:
  Neuroactive ligand-receptor interaction (hsa04080)
  Serotonergic synapse (hsa04726)

Metabolism:
  Enzyme: UGT

Class:
  Gastrointestinal agent
  DG01559  5-HT4-receptor antagonist
  Metabolizing enzyme substrate
  DG02924  UGT substrate

Classification:
  Anatomical Therapeutic Chemical (ATC) classification > A ALIMENTARY TRACT AND METABOLISM > A06 DRUGS FOR CONSTIPATION > A06A DRUGS FOR CONSTIPATION > A06AX Other drugs for constipation > A06AX06 Tegaserod
  USP drug classification > Gastrointestinal Agents > Anti-constipation Agents > Tegaserod
  Drug groups > Gastrointestinal agent > DG01559  5-HT4-receptor antagonist > DG00081  Tegaserod
  Drug groups > Metabolizing enzyme substrate > DG02924  UGT substrate > DG00081  Tegaserod
  Target-based classification of drugs > G Protein-coupled receptors > Rhodopsin family > Serotonin > HTR4
  New drug approvals in the USA [br08319.html] > New molecular entities and new therapeutic biological products
  New drug approvals in the USA, Europe and Japan [br08328.html] > Approval dates by FDA, EMA and PMDA
  Drug metabolizing enzymes and transporters [br08309.html] > Drug metabolizing enzymes

Comment:
  Treatment of gastrointestinal moility disorders
  ATC code: A06AX06
  Chemical structure group: DG00081

Cross-references:
  CAS: 189188-57-6
  PubChem: 17396897
  ChEBI: 51044
  LigandBox: D02730
